An enzyme

[Reaction]
- ATP + glycerol = ADP + sn-glycerol 3-phosphate

[Reactions in KEGG]
- ATP + Glycerol <=> ADP + sn-Glycerol 3-phosphate (R00847)

[Substrates]
- ATP; glycerol

[Products]
- ADP; sn-glycerol 3-phosphate

[Pathways]
- Glycerolipid metabolism (map00561)
- Metabolic pathways (map01100)

The enzyme described above: glycerol kinase
EC 2.7.1.30
Class: Transferases > Transferring phosphorus-containing groups > Phosphotransferases with an alcohol group as acceptor
Systematic name: ATP:glycerol 3-phosphotransferase
Also called: glycerokinase; GK; ATP:glycerol-3-phosphotransferase; glycerol kinase (phosphorylating); glyceric kinase

[Comment]
- Glycerone and L-glyceraldehyde can act as acceptors; UTP (and, in the case of the yeast enzyme, ITP and GTP) can act as donors.

[Orthologs]
- glycerol kinase (glpK, GK, K00864): human GK, GK2, GK3; budding yeast GUT1; Arabidopsis NHO1; E. coli glpK
- putative glycerol kinase 5 (GK5, K19583): human GK5

[History]
- EC 2.7.1.30 created 1961

[References]
- Bergmeyer H-U et al. Kristallisierte Glycerokinase aus Candida mycoderma. Biochem Z 333:471-480 (1961)
- BUBLITZ C and KENNEDY EP. Synthesis of phosphatides in isolated mitochondria. III. The enzymatic phosphorylation of glycerol. J Biol Chem 211:951-61 (1954) PMID:13221600
- WIELAND O and SUYTER M. [Glycerokinase; isolation and properties of the enzyme.] Biochem Z 329:320-31 (1957) PMID:13522709
